RHEA:76879: 3-aminobutan-2-ol + NAD(+) + H2O = acetoin + NH4(+) + NADH + H(+)

Left side:
- 3-aminobutan-2-ol [3-aminobutan-2-ol(1+)]: CHEBI:195440; formula C4H12NO, charge 1; SMILES CC([NH3+])C(C)O
- NAD(+) [NAD(1−)]: CHEBI:57540; formula C21H26N7O14P2, charge -1; SMILES NC(=O)c1ccc[n+]([C@@H]2O[C@H](COP(=O)([O-])OP(=O)([O-])OC[C@H]3O[C@@H](n4cnc5c(N)ncnc54)[C@H](O)[C@@H]3O)[C@@H](O)[C@H]2O)c1
- H2O [water]: CHEBI:15377; formula H2O, charge 0; SMILES O
Right side:
- acetoin: CHEBI:15688; formula C4H8O2, charge 0; SMILES CC(=O)C(C)O
- NH4(+) [ammonium]: CHEBI:28938; formula H4N, charge 1; SMILES [NH4+]
- NADH [NADH(2−)]: CHEBI:57945; formula C21H27N7O14P2, charge -2; SMILES NC(=O)C1=CN([C@@H]2O[C@H](COP(=O)([O-])OP(=O)([O-])OC[C@H]3O[C@@H](n4cnc5c(N)ncnc54)[C@H](O)[C@@H]3O)[C@@H](O)[C@H]2O)C=CC1
- H(+) [hydron]: CHEBI:15378; formula H, charge 1; SMILES [H+]
Reaction SMILES (left to right): CC([NH3+])C(C)O.NC(=O)C1=CC=C[N+]([C@@H]2O[C@H](COP(=O)([O-])OP(=O)([O-])OC[C@H]3O[C@@H](N4C=NC5=C4N=CN=C5N)[C@H](O)[C@@H]3O)[C@@H](O)[C@H]2O)=C1.[H]O[H]>>CC(=O)C(C)O.[H][N+]([H])([H])[H].NC(=O)C1=CN([C@@H]2O[C@H](COP(=O)([O-])OP(=O)([O-])OC[C@H]3O[C@@H](N4C=NC5=C4N=CN=C5N)[C@H](O)[C@@H]3O)[C@@H](O)[C@H]2O)C=CC1.[H+]
Status: approved, chemically balanced.
Comment: Published in: Itoh, N., Yachi, C. and Kudome, T. Determining a novel NAD+-dependent amine dehydrogenase with a broad substrate range from Streptomyces virginiae IFO 12827: purification and characterization. Journal of Molecular Catalysis B: Enzymatic 10 (2000) 281–290. DOI:10.1016/S1381-1177(00)00111-9

Enzymes curated in Swiss-Prot (1 proteins, 1 organisms):
- Streptomyces virginiae (Streptomyces cinnamonensis): ADK75_29445, Amine dehydrogenase (A0A0L8M630; experimental)
